BioModels BIOMD0000000712: Manchanda2014 - Effect on Immune System by 4 different Influenza A virus strains

Organism: Mus musculus; Influenza A virus (A/Jena/5258/2009(H1N1))
Publication: PMID 24614233
Annotated as: EFO:0001669, NCIT:C17930

Compartments: Mice (size 1) 

Species
- Virus Pathogenicity (P): symbol P; initial 0.01; EFO:0001761
- Antiviral Immune defense (D): symbol D; initial 0; NCIT:C26011
- Inflammation (I): symbol I; initial 0; NCIT:C3137
- Clinical Score (S): symbol S; initial 0.01; fixed; NCIT:C118969

Reactions
1. Infection of Virus: (nothing) => Virus Pathogenicity (P)
   rate = compartment * Function_for_Reaction_1(alpha, P, k_p)
2. Early immune response to the virus: Virus Pathogenicity (P) => (nothing)
   modifier: Antiviral Immune defense (D) (raises the rate)
   rate = compartment * Function_for_Reaction_2(beta, D, P)
3. Activation of the defense system: (nothing) => Antiviral Immune defense (D)
   modifier: Virus Pathogenicity (P) (raises the rate)
   rate = compartment * Function_for_Reaction_3(gamma, P)
4. Decay in immunity: Antiviral Immune defense (D) => (nothing)
   rate = compartment * theta * D
5. Inflammatory response by the host: (nothing) => Inflammation (I)
   rate = compartment * Function_for_Reaction_5(epsilon, f_D)
6. Anti-inflammatory response by the host: Inflammation (I) => (nothing)
   rate = compartment * rho * I

Rules and equations
- S = P + I
- f_D = 1 + tanh((D - delta) / omega)

Functions
- Function_for_Reaction_1(alpha, P, k_p) = alpha * P * (1 - P / k_p)
- Function_for_Reaction_5(epsilon, f_D) = epsilon * f_D
- Function_for_Reaction_2(beta, D, P) = beta * D * P / (P + 0.01)
- Function_for_Reaction_3(gamma, P) = gamma * P

Parameters
alpha = 3.63; k_p = 3.23; beta = 1; gamma (gamma') = 0.51; theta = 0.01; epsilon = 6.81; delta (delta') = 4.27; omega (omega') = 0.13; rho = 1.82